1D-myo-inositol hexakisphosphate biosynthesis II (mammalian) (MetaCyc pathway)

5 reactions in ModelSEED biochemistry, ordered through shared intermediates.

1. ATP + Ins(1,4,5)P3 <=> ADP + H+ + Inositol 1,3,4,5-tetrakisphosphate
  ATP:1D-myo-inositol-1,4,5-trisphosphate 3-phosphotransferase, rxn02460; EC 2.7.1.127; dG'0 -5.7 +/- 0.4 kcal/mol (eQuilibrator)
2. H2O + Inositol 1,3,4,5-tetrakisphosphate <=> Phosphate + Inositol 1,3,4-trisphosphate
  D-myo-Inositol 1,3,4,5-tetrakisphosphate 5-phosphohydrolase, rxn02458; EC 3.1.3.56; dG'0 -0.6 +/- 0.4 kcal/mol (eQuilibrator)
3. ATP + Inositol 1,3,4-trisphosphate <=> ADP + H+ + Inositol 1,3,4,6-tetrakisphosphate
  ATP:1D-myo-inositol-1,3,4-trisphosphate 6-phosphotransferase, rxn02457; EC 2.7.1.159; dG'0 -5.7 +/- 0.4 kcal/mol (eQuilibrator)
4. ATP + Inositol 1,3,4,6-tetrakisphosphate <=> ADP + H+ + Inositol 1,3,4,5,6-pentakisphosphate
  ATP:1D-myo-inositol-1,3,4,6-tetrakisphosphate 5-phosphotransferase, rxn02489; EC 2.7.1.140; dG'0 -7.3 +/- 0.4 kcal/mol (eQuilibrator)
5. ATP + Inositol 1,3,4,5,6-pentakisphosphate => ADP + H+ + Phytate
  ATP:1D-myo-inositol 1,3,4,5,6-pentakisphosphate 2-phosphotransferase, rxn03519; EC 2.7.1.158; dG'0 -8.8 +/- 0.4 kcal/mol (eQuilibrator)

Classes: Phytate Biosynthesis; Cyclitol Biosynthesis; Sugar Alcohol Biosynthesis; Sugar Derivative Biosynthesis; Phospholipid Biosynthesis; Fatty Acid and Lipid Biosynthesis; Secondary Metabolite Biosynthesis

Contained in: superpathway of inositol phosphate compounds